An enzyme

Reaction
* Cleavage of the proline- and hydroxyproline-rich proteins of the Chlamydomonas cell wall
* also cleaves azocasein, gelatin and Leu-Trp-Met!Arg-Phe-Ala

Name of this enzyme: gametolysin
EC 3.4.24.38
Class: Hydrolases > Acting on peptide bonds (peptidases) > Metalloendopeptidases
Also called: autolysin; Chlamydomonas cell wall degrading protease; lysin; Chlamydomonas reinhardtii metalloproteinase; gamete lytic enzyme; gamete autolysin

Comment
* A glycoprotein found in the periplasmic space of Chlamydomonas reinhardtii gametes in a 62 kDa inactive form; decreased to 60 kDa upon activation. A zinc enzyme, inhibited by phosphoramidon, but also thiol activated. Type example of peptidase family M11

History
* EC 3.4.24.38 created 1992, modified 2000

References
* Jaenicke L et al. Cell-wall lytic enzymes (autolysins) of Chlamydomonas reinhardtii are (hydroxy)proline-specific proteases. Eur J Biochem 170:485-91 (1987) PMID:3319620
* Buchanan MJ et al. Activation of the cell wall degrading protease, lysin, during sexual signalling in Chlamydomonas: the enzyme is stored as an inactive, higher relative molecular mass precursor in the periplasm. J Cell Biol 108:199-207 (1989) PMID:2910877
* Matsuda Y. Gametolysin. In: Barrett AJ, Rawlings ND & Woessner JF (eds). Handbook of Proteolytic Enzymes. London: Academic Press; 1998. p. 1140-1143.
